Curated chemical-gene interactions, Comparative Toxicogenomics Database
Organism: Mus musculus

The compound results in decreased expression of mRNA:
- Bdnf (PMID 24367698)

Interactions in context:
- [Triazolam co-treated with the compound] results in decreased expression of BDNF protein (PMID 24367698)
- the compound promotes the reaction [CREB1 protein binds to BDNF promoter] (PMID 24367698)
- the compound promotes the reaction [MECP2 protein binds to BDNF promoter] (PMID 24367698)
- GABRA1 protein affects the susceptibility to the compound (PMID 12490572)
- GABRB2 protein affects the susceptibility to the compound (PMID 12490572)
- GABRG2 protein alternative form affects the susceptibility to the compound (PMID 10880692)
- GABRG2 protein mutant form binds to the compound (PMID 10880692)

Compound: Zolpidem (MeSH D000077334)
